bud site selection protein 20
KEGG ortholog K14821
Symbol: BUD20

Functional classification:
- KEGG Orthology (KO) > Brite Hierarchies > Protein families: genetic information processing > Ribosome biogenesis
- Ribosome biogenesis > Eukaryotic type > Pre-60S particles > Other pre-60S particles

Genes in model organisms:
- Homo sapiens (human): ZNF593
- Mus musculus (house mouse): Zfp593
- Drosophila melanogaster (fruit fly): CG3224
- Caenorhabditis elegans (nematode): znf-593
- Saccharomyces cerevisiae (budding yeast): BUD20
- Arabidopsis thaliana (thale cress): AT2G36930
- Rattus norvegicus (rat): Zfp593
- Danio rerio (zebrafish): znf593
- Schizosaccharomyces pombe (fission yeast): bud20
- Oryza sativa japonica (Japanese rice): 4346346

References:
- Ni L and Snyder M. A genomic study of the bipolar bud site selection pattern in Saccharomyces cerevisiae. Mol Biol Cell 12:2147-70 (2001) doi:10.1091/mbc.12.7.2147
